MNXR131331: maltose-6'-phosphate glucosidase

Reaction: alpha-D-glucose 6-phosphate (MNXM1105855) + 4-nitrophenol (MNXM526) = 4-Nitrophenyl 6-phospho-alpha-D-glucoside (MNXM166452) + H2O (WATER)
Not balanced or not checked.
Compounds:
- alpha-D-glucose 6-phosphate (MNXM1105855; chebi:58225), C6H11O9P, charge -2, SMILES O=P([O-])([O-])OC[C@H]1O[C@H](O)[C@H](O)[C@@H](O)[C@@H]1O
- 4-nitrophenol (MNXM526; chebi:57917), C6H4NO3, charge -1, SMILES O=[N+]([O-])C1=CC=C([O-])C=C1
- 4-Nitrophenyl 6-phospho-alpha-D-glucoside (MNXM166452; sabiorkM:27735)
- H2O (WATER; mnx:WATER), H2O, charge 0, SMILES [H]O[H]
EC numbers: 3.2.1.122 (maltose-6'-phosphate glucosidase)

The same reaction in each source database:
- SABIO-RK 12442: H2O + 4-Nitrophenyl 6-phospho-alpha-D-glucoside = alpha-D-Glucose 6-phosphate + p-Nitrophenol
